A KEGG ortholog group

This ortholog is protein STN1.
KEGG ortholog K11117
Symbol: STN1

Genes in model organisms
  Saccharomyces cerevisiae (budding yeast): STN1
